Curated chemical-gene interactions, Comparative Toxicogenomics Database
Organism: Oncorhynchus mykiss

The compound results in decreased expression of mRNA:
- IL1B, TNF (PMID 33542403)

The compound results in increased expression of mRNA:
- IL10 (PMID 33542403)

The compound results in decreased expression of protein:
- NR1I2 (PMID 20719396)

Interactions in context:
- the compound inhibits the reaction [lipopolysaccharide, Escherichia coli O111 B4 results in increased expression of IL10 mRNA] (PMID 33542403)
- the compound inhibits the reaction [lipopolysaccharide, Escherichia coli O111 B4 results in increased expression of IL1B mRNA] (PMID 33542403)
- the compound inhibits the reaction [lipopolysaccharide, Escherichia coli O111 B4 results in increased expression of TNF mRNA] (PMID 33542403)

Effects on cell and tissue processes:
- the compound inhibits the reaction [[lipopolysaccharide, Escherichia coli O111 B4 results in increased leukocyte activation] which results in increased expression of IL10 mRNA], in Head Kidney, Leukocytes (PMID 33542403)
- the compound inhibits the reaction [[lipopolysaccharide, Escherichia coli O111 B4 results in increased leukocyte activation] which results in increased expression of IL1B mRNA], in Head Kidney, Leukocytes (PMID 33542403)
- the compound inhibits the reaction [[lipopolysaccharide, Escherichia coli O111 B4 results in increased leukocyte activation] which results in increased expression of TNF mRNA], in Head Kidney, Leukocytes (PMID 33542403)
- the compound inhibits the reaction [[lipopolysaccharide, Escherichia coli O111 B4 results in increased leukocyte activation] which results in increased phagocytosis], in Head Kidney, Leukocytes (PMID 33542403)
- the compound inhibits the reaction [[[lipopolysaccharide, Escherichia coli O111 B4 results in increased leukocyte activation] which results in increased reactive oxygen species metabolic process] which results in increased abundance of Reactive Oxygen Species], in Head Kidney, Leukocytes (PMID 33542403)
- the compound results in decreased phagocytosis, in Head Kidney, Leukocytes (PMID 33542403)
- the compound affects reactive oxygen species metabolic process, in Head Kidney, Leukocytes (PMID 33542403)
- [the compound affects reactive oxygen species metabolic process] which results in decreased abundance of Reactive Oxygen Species, in Head Kidney, Leukocytes (PMID 33542403)

Compound: Dexamethasone (MeSH D003907)
